Polyprotein P1234 (UniProt O90368, HMDBP12392); also called P1234, Non-structural polyprotein

Organism: O'nyong-nyong virus strain SG650
EC: 2.1.1.-, 2.7.7.-, 3.4.22.-, 3.6.1.15, 3.6.1.74, 3.6.4.13, 3.2.2.-, 2.7.7.19, 2.7.7.48
Specific function: Inactive precursor of the viral replicase, which is activated by cleavages carried out by the viral protease nsP2.The early replication complex formed by the polyprotein P123' and nsP4 synthesizes minus-strand RNAs (Probable). Polyprotein P123' is a short-lived polyprotein that accumulates during early stage of infection (Probable). As soon P123' is cleaved into mature proteins, the plus-strand RNAs synthesis begins (Probable).The early replication complex formed by the polyprotein P123 and nsP4 synthesizes minus-strand RNAs (By similarity). As soon P123 is cleaved into mature proteins, the plus-strand RNAs synthesis begins (By similarity).Cytoplasmic capping enzyme that catalyzes two virus-specific reactions: methyltransferase and nsP1 guanylyltransferase (By similarity). mRNA-capping is necessary since all viral RNAs are synthesized in the cytoplasm, and host capping enzymes are restricted to the nucleus (Probable). The enzymatic reaction involves a covalent link between 7-methyl-GMP and nsP1, whereas eukaryotic capping enzymes form a covalent complex only with GMP (Probable). nsP1 capping consists in the following reactions: GTP is first methylated into 7-methyl-GMP and then is covalently linked to nsP1 to form the m7GMp-nsP1 complex from which 7-methyl-GMP complex is transferred to the mRNA to create the cap structure (By similarity). NsP1 is also needed for the initiation of the minus-strand RNAs synthesis (By similarity). Probably serves as a membrane anchor for the replication complex composed of nsP1-nsP4 (By similarity). Palmitoylated nsP1 is remodeling host cell cytoskeleton, and induces filopodium-like structure formation at the surface of the host cell (By similarity).Multifunctional protein whose N-terminus is part of the RNA polymerase complex and displays NTPase, RNA triphosphatase and helicase activities (By similarity). NTPase and RNA triphosphatase are involved in viral RNA capping and helicase keeps a check on the dsRNA replication intermediates (By similarity). The C-terminus harbors a protease that specifically cleaves the polyproteins and releases the mature proteins (By similarity). Required for the shutoff of minus-strand RNAs synthesis (By similarity). Specifically inhibits the host IFN response by promoting the nuclear export of host STAT1 (By similarity). Also inhibits host transcription by inducing the rapid proteasome-dependent degradation of POLR2A, a catalytic subunit of the RNAPII complex (By similarity). The resulting inhibition of cellular protein synthesis serves to ensure maximal viral gene expression and to evade host immune response (By similarity).Seems to be essential for minus-strand RNAs and subgenomic 26S mRNAs synthesis (By similarity). Displays mono-ADP-ribosylhydrolase activity (Probable). ADP-ribosylation is a post-translational modification that controls various processes of the host cell and the virus probably needs to revert it for optimal viral replication (Probable). Binds proteins of FXR family and sequesters them into the viral RNA replication complexes thereby inhibiting the formation of host stress granules on viral mRNAs (Probable). The nsp3'-FXR complexes bind viral RNAs and probably orchestrate the assembly of viral replication complexes, thanks to the ability of FXR family members to self-assemble and bind DNA (Probable).Seems to be essential for minus-strand RNAs and subgenomic 26S mRNAs synthesis (By similarity). Displays mono-ADP-ribosylhydrolase activity (By similarity). ADP-ribosylation is a post-translational modification that controls various processes of the host cell and the virus probably needs to revert it for optimal viral replication (By similarity). Binds proteins of G3BP family and sequesters them into the viral RNA replication complexes thereby inhibiting the formation of host stress granules on viral mRNAs (By similarity). The nsp3-G3BP complexes bind viral RNAs and probably orchestrate the assembly of viral replication complexes, thanks to the ability of G3BP family members to self-assemble and bind DNA (By similarity).RNA dependent RNA polymerase (By similarity). Replicates genomic and antigenomic RNA by recognizing replications specific signals. The early replication complex formed by the polyprotein P123 and nsP4 synthesizes minus-strand RNAs (By similarity). The late replication complex composed of fully processed nsP1-nsP4 is responsible for the production of genomic and subgenomic plus-strand RNAs (By similarity).
Domains: A1pp; (PF01661), RdRP_2 (PF00978), Viral_helicase1 (PF01443), Vmethyltransf (PF01660), Peptidase_C9 (PF01707)

Gene Ontology
Biological process: 7-methylguanosine mRNA capping; suppression by virus of host RNA polymerase II activity; viral RNA genome replication; transcription, DNA-dependent
Cellular component: host cell plasma membrane; host cell nucleus; host cell filopodium; host cell cytoplasmic vesicle membrane; membrane
Molecular function: mRNA methyltransferase activity; metal ion binding; ATP binding; RNA binding; cysteine-type peptidase activity; RNA helicase activity; GTP binding; RNA-directed RNA polymerase activity; nucleoside-triphosphatase activity; polynucleotide adenylyltransferase activity; polynucleotide 5'-phosphatase activity

References
PMID 9875334, PMID 16641290